Relations of Homo sapiens PPIAP29 in Comparative Toxicogenomics Database, through Pathway Commons

PPIAP29 is affected by chloropicrin [PMID 26352163, 28476498]; tunicamycin [PMID 29453283].